Automatic matches of the figure's words to Homo sapiens gene names (unchecked): HMGB1, SLA, CDC42

Caption: Potential HMGB1 receptor and possible signaling pathways. A: HMGB1-RAGE interaction leads to phosphorylation of MAP-kinases p38, p42/p44, and c-jun NH2-terminal kinase, resulting in NF-B activation. B: HMGB1 binds to many membrane molecules such as heparin, proteoglycans including syndecan-1, sulfoglycolipids, and phospholipid and mediate phosphorylated of extracellular regulated kinase-1 and -2. that involves signaling via an unidentified Gi/o protein. C: HMGB1 through RAGE can activate two different cascades, one involving the involves the Ras-mitogen-activated protein (MAP) kinase pathway and a second that involves a small GTPases Rac and Cdc42 leading to cytoskeletal reorganization and subsequent nuclear factor (NF)-B nuclear translocation-mediating inflammation. D: RAGE is also expressed on mononuclear phagocytes where its interaction with AGEs enhances cellular oxidant stress and generation of thiobarbituric acid reactive substances and activation of NF-B. RAGE signaling has also been shown to stimulates an inflammatory response when AGE-modified β2 microglobulin binds RAGE in mononuclear phagocytes to mediate monocyte chemotaxis and induce TNF release.
Paper: Post-translational modifications of high mobility group box 1 and cancer. Seidu A Richard, et al. Am J Transl Res. 2017;9(12):5181-5196. PMC5752874, F3
Pathway figure: HMGB1 receptor and possible signaling pathways
